Pathway: N(7)-methylguanine-tRNA biosynthesis
Organism: Neisseria meningitidis serogroup C / serotype 2a (strain ATCC 700532 / DSM 15464 / FAM18)

Class: tRNA modification

Member: tRNA (guanine-N(7)-)-methyltransferase, gene trmB (NMC1267), UniProt A1KUF5, EC 2.1.1.33
  guanosine(46) in tRNA + S-adenosyl-L-methionine = N(7)-methylguanosine(46) in tRNA + S-adenosyl-L-homocysteine [RHEA:42708]
  Evidence for the pathway: by sequence model
